Curated chemical-gene interactions, Comparative Toxicogenomics Database
Organism: Mus musculus

The compound results in increased expression of protein:
- Adipoq, Fabp4, Pparg (PMID 37142754)

Interactions in context:
- [the compound co-treated with tributyltin co-treated with dibutyldichlorotin] affects the expression of ADIPOQ protein (PMID 37142754)
- the compound inhibits the reaction [Dexamethasone results in increased expression of ADIPOQ protein] (PMID 37142754)
- the compound inhibits the reaction [Rosiglitazone results in increased expression of ADIPOQ protein] (PMID 37142754)
- the compound affects the reaction [tributyltin results in increased expression of FABP4 protein] (PMID 37142754)
- [the compound co-treated with tributyltin co-treated with dibutyldichlorotin] results in increased expression of FABP4 protein (PMID 37142754)
- the compound promotes the reaction [Dexamethasone results in increased expression of FABP4 protein] (PMID 37142754)
- the compound promotes the reaction [Rosiglitazone results in increased expression of FABP4 protein] (PMID 37142754)
- Lipopolysaccharides promotes the reaction [the compound results in increased expression of IL1B mRNA] (PMID 16687389)
- Lipopolysaccharides promotes the reaction [the compound results in increased expression of IL6 mRNA] (PMID 16687389)
- the compound binds to and results in decreased activity of NR1I2 protein (PMID 33049310)
- the compound binds to and results in increased activity of PPARG protein (PMID 33049310)
- [the compound co-treated with tributyltin co-treated with dibutyldichlorotin] results in increased expression of PPARG protein (PMID 37142754)
- the compound inhibits the reaction [Dexamethasone results in increased expression of PPARG protein] (PMID 37142754)
- the compound inhibits the reaction [Rosiglitazone results in increased expression of PPARG protein] (PMID 37142754)

Effects on cell and tissue processes:
- the compound promotes the reaction [[[1-Methyl-3-isobutylxanthine co-treated with INS1 protein] affects cellular lipid metabolic process] which results in increased abundance of Lipids], in 3T3-L1 Cells (PMID 34323617)
- the compound promotes the reaction [[[Dexamethasone co-treated with 1-Methyl-3-isobutylxanthine co-treated with INS1 protein] affects cellular lipid metabolic process] which results in increased abundance of Lipids], in Skull, Bone Marrow, Stromal Cells, Cell Line (PMID 34323617)
- the compound results in increased fat cell differentiation, in 3T3-L1 Cells (PMID 37142754)
- [the compound co-treated with tributyltin co-treated with dibutyldichlorotin] results in increased lipid droplet formation, in 3T3-L1 Cells (PMID 37142754)
- the compound inhibits the reaction [Rosiglitazone results in increased lipid droplet formation], in 3T3-L1 Cells (PMID 37142754)
- the compound inhibits the reaction [tributyltin results in increased lipid droplet formation], in 3T3-L1 Cells (PMID 37142754)
- the compound results in increased lipid droplet formation, in 3T3-L1 Cells (PMID 37142754)

Compound: triphenyltin chloride (MeSH C012594)
